Control of Neuronal Voltage-Gated Calcium Ion Channels From RNA to Protein
Control of Neuronal Voltage-Gated Calcium Ion Channels From RNA to Protein. Diane Lipscombe, et al. Trends Neurosci. ;36(10):598-609. PMC3795946, F4

Illustration showing a Gi/o protein coupled receptor (GPCR; green) inhibiting presynaptic CaV2.2 channels (blue) by different signaling mechanisms. The GPCR is activated by neurotransmitter released from a neighboring neuron. Following activation, the G dimer dissociates from Gi/o, binds to and directly inhibits both CaV2.2 channel splice isoforms (e37a (orange) and e37b (pink)). A second G protein-dependent pathway, that requires src tyrosine kinase (TK) activation but that is independent of G, inhibits e37a-CaV2.2. This schematic is based on data published in [] []. A prediction that follows from these studies is that e37a-CaV2.2 channels, that are more distant from GPCRs, will not be inhibited by membrane delimited G but may still be inhibited by src TK. This is because the latter mechanism involves a diffusible second messenger.

Candidate Homo sapiens genes, from OCR of the figure and alias matching: TK1, TK2, SRC, FGR, FYN, YES1, FZD4, NMUR1, LPAR3, LGR6, MRGPRX3, MRGPRX4, GPR151, OXER1, GPRC6A, MRGPRX1, VN1R17P, GPR166P, GRM1, GRM2, GRM3, GRM4, GRM5, GRM6, GRM7, GRM8, CASR, GABBR1, GABBR2, GPR156, GPR158, GPR179, GPRC5A, GPRC5B, GPRC5C, GPRC5D
